Curated chemical-gene interactions, Comparative Toxicogenomics Database
Organism: Homo sapiens

Interactions in context:
- the compound inhibits the reaction [TNF protein affects the localization of RELA protein] (PMID 10843908)

Compound: heparin, O-desulfated (MeSH C410523)
